# Dabuzalgron hydrochloride (USAN)
KEGG drug D06394

Properties:
Formula: C12H16ClN3O3S. HCl
Exact mass: 353.0368
Mol weight: 354.25

Efficacy:
Overactive bladder agent, alpha1A-Adrenergic receptor partial agonist

Targets:
ADRA1A

Pathways of the targets:
Neuroactive ligand-receptor interaction (hsa04080)
Vascular smooth muscle contraction (hsa04270)

Class:
Cardiovascular agent
DG01456  Adrenergic receptor agonist
DG01450  alpha-Adrenergic receptor agonist
DG01448  alpha1-Adrenergic receptor agonist

Classification:
Drug groups > Cardiovascular agent > DG01456  Adrenergic receptor agonist > DG01450  alpha-Adrenergic receptor agonist > DG01448  alpha1-Adrenergic receptor agonist
Target-based classification of drugs > G Protein-coupled receptors > Rhodopsin family > Adrenaline > ADRA1A

Comment:
Treatment of stress urinary incontinence

Cross-references:
CAS: 219311-43-0
PubChem: 47208051
LigandBox: D06394
